Receptor: MARCO
Organism: Homo sapiens
Protein name: Macrophage receptor MARCO

Ligands in cell-cell communication lists:
1. SCGB3A1 (Secretoglobin family 3A member 1): listed by Baccin 2019 (via LIANA), CellPhoneDB (via LIANA), CellTalkDB, Cellinker (via LIANA), LIANA consensus, LRdb, NicheNet v1, NicheNet v2, OmniPath ligrecextra, Qiao 2014, Ramilowski 2015, connectomeDB2020, iTALK; secreted ligand; literature supported; predicted; PMID 12847263
2. SCGB3A2 (Secretoglobin family 3A member 2): listed by Baccin 2019 (via LIANA), CellChatDB (via LIANA), CellChatDB v2, CellTalkDB, Cellinker (via LIANA), ConnectomeDB2025, LIANA consensus, LRdb, NicheNet v2, OmniPath ligrecextra, Ramilowski 2015, connectomeDB2020, iTALK; UGRP1 signalling; secreted signaling; secreted ligand; literature supported; PMID 12847263